GSS (Homo sapiens): relations recorded in KEGG
The pairs below are inferred automatically from reactions and complexes. Any citations are for those, not for the pair itself.

GSS catalyses a step that follows the step catalysed by GCAT; GLDC; GLO1; GNMT; HAGH.
GSS catalyses a step that precedes the step catalysed by GARS1; GCAT; GLO1 [PMID 7646467, 7684374, 8449929, 9705294, 10369661]; GNMT.